MNXR178375: RXN0-1683.ce.maizeexp.CPD-12557_CPD-12557

Reaction: N-acetyl-beta-D-galactosamine [side 1] = N-acetyl-beta-D-galactosamine [side 2]
Mass and charge balanced. Transport between compartments.
Compounds:
- N-acetyl-beta-D-galactosamine (MNXM2543; chebi:28497), C8H15NO6, charge 0, SMILES CC(=O)N[C@@H]1[C@@H](O)[C@@H](O)[C@@H](CO)O[C@H]1O

The same reaction in each source database:
- ModelSEED rxn28575 (RXN0-1683.ce.maizeexp.CPD-12557_CPD-12557): N-Acetyl-beta-D-galactosamine [outside] = N-Acetyl-beta-D-galactosamine [inside]
- ModelSEED rxn38736 (TRANS-RXNBWI-115506.cd.maizeexp.CPD-12557_CPD-12557): N-Acetyl-beta-D-galactosamine [inside] = N-Acetyl-beta-D-galactosamine [outside]
